Curated chemical-gene interactions, Comparative Toxicogenomics Database
Organism: Mus musculus

Interactions in context:
- [the compound binds to and results in decreased activity of OPRM1 protein] which results in decreased susceptibility to Nicotine (PMID 15778877)

Compound: beta-funaltrexamine (MeSH C024524)
